ST14 (Homo sapiens): relations recorded in Comparative Toxicogenomics Database
Gene-to-gene relations here were derived automatically, often by joining two papers through a shared chemical. They need not mean that one gene acts on the other.

ST14 has its expression controlled by NOG [PMID 27188386]; TGFB1 [PMID 30165855].
ST14 is affected by 17beta-estradiol [PMID 20660070, 30165855]; Aflatoxin B2 alpha [PMID 30157460]; CGP 52608 [PMID 28238834]; Selenium [PMID 19244175]; aflatoxin B1 [PMID 27153756, 30157460]; all-trans-retinoic acid [PMID 33167477]; aristolochic acid A [PMID 33212167]; benzo[a]pyrene [PMID 27901495]; bis(2-ethylhexyl) phthalate [PMID 31163220]; butan-1-ol [PMID 29432896]; calcitriol [PMID 26485663]; carcinogenic agent [PMID 22269147]; cisplatin [PMID 25270620, 27594783]; cyclophosphamide [PMID 16322899]; dorsomorphin [PMID 27188386]; doxorubicin [PMID 16322899]; ethanol [PMID 29432896]; fonofos [PMID 22847954]; isobutanol [PMID 29432896]; menadione [PMID 20044591]; mercury dibromide [PMID 26272509, 27188386]; mutagen [PMID 22269147]; nickel atom [PMID 24768652, 25583101]; panobinostat [PMID 27188386]; parathion [PMID 22847954].
ST14 is affected by phenylmercury acetate [PMID 26272509, 27188386]; progesterone [PMID 20660070]; silver molecular entity [PMID 29703973]; sodium arsenite [PMID 34032870]; terbufos [PMID 22847954]; trichostatin A [PMID 24935251, 26272509, 27188386]; urethane [PMID 28818685]; valproic acid [PMID 23179753, 24383497, 26272509, 27188386, 29154799]; vorinostat [PMID 27188386].
ST14 is in a complex with RORA.